maxacalcitol
Canis lupus familiaris, Comparative Toxicogenomics Database, MeSH C051883

Maxacalcitol results in decreased expression of protein:
- PTH (PMID 10027919)
